SAM_alpha regulon
Sulfitobacter sp. EE-36, RegPrecise 3

Biological process: Methionine biosynthesis
Effector: S-adenosylmethionine
Regulator family: RF00521
Regulog: SAM_alpha - Rhodobacterales
Regulator type: RNA regulatory element
Size: 1 genes in 1 operons
Method: comparative genomics reconstruction; positions are relative to the first gene's start codon

Regulated operons:
Operon metY
  Element: ACGTGGCGATTTGAT... at -147 (score 24.6)
  metY (EE36_17182): O-succinylhomoserine sulfhydrylase (EC 2.5.1.48) / O-acetylhomoserine sulfhydrylase (EC 2.5.1.49)
